Relations of Homo sapiens HTRA2 in Comparative Toxicogenomics Database, through Pathway Commons
This database curates links between chemicals and genes. Its gene-to-gene pairs are inferred by rule, often only because both genes are linked to the same chemical, so the cited papers may not show a direct effect.

HTRA2 has its expression controlled by ALDH2 [PMID 19429258].
HTRA2 is affected by (-)-epigallocatechin 3-gallate [PMID 22079256]; 17beta-estradiol [PMID 22574217]; 17beta-hydroxy-17-methylestra-4,9,11-trien-3-one [PMID 17152098]; 2-deoxy-D-glucose [PMID 23041229]; 4-hydroxy-TEMPO [PMID 20153346]; Arsenic Trioxide [PMID 17673311, 18359480, 21889928, 22521957, 23041229]; Bisphenol B [PMID 34186270]; LGK974 [PMID 30205152]; N-benzyloxycarbonyl-L-leucyl-L-leucyl-L-leucinal [PMID 19763263]; S-nitrosoglutathione [PMID 20153346]; Silver [PMID 25462594]; Vitamin E [PMID 15566391]; acrolein [PMID 32699268]; all-trans-retinoic acid [PMID 33167477]; alpha-pinene [PMID 32699268]; alvocidib [PMID 12517783]; apocynin [PMID 20153346]; atrazine [PMID 22378314]; bisphenol F [PMID 34186270]; bortezomib [PMID 16024631]; calcitriol [PMID 21592394]; cannabidiol [PMID 27714895, 30096889]; cinnamaldehyde [PMID 15566391]; cisplatin [PMID 15863139]; cobalt dichloride [PMID 19376846, 24386269].
HTRA2 is affected by dinophysistoxin 1 [PMID 28939011]; doxorubicin [PMID 29803840]; ethanol; hydrogen peroxide [PMID 18951874]; ivermectin [PMID 32959892]; lonidamine [PMID 21889928]; okadaic acid [PMID 28939011]; oxidopamine [PMID 19763263]; ozone [PMID 32699268]; paracetamol [PMID 25704631]; paraquat [PMID 22245251, 30205152, 33383311]; perfluorooctanoic acid [PMID 26879310]; potassium chromate [PMID 22079256]; quartz [PMID 27917503]; quercetin [PMID 18359480]; rotenone [PMID 19763263, 33515431]; silicon dioxide [PMID 27917503]; simvastatin [PMID 20045437]; testosterone [PMID 21592394]; theophylline [PMID 18951874]; trichostatin A [PMID 16026644]; valproic acid [PMID 23179753, 25979313, 28001369, 29154799]; volatile organic compound [PMID 32699268]; vorinostat [PMID 16026644].